# CCR3
Organism: Homo sapiens
Protein name: C-C chemokine receptor type 3

Ligands in cell-cell communication lists:
- CCL11 (Eotaxin): listed by Baccin 2019 (via LIANA), CellCall (via LIANA), CellChatDB (via LIANA), CellChatDB v2, CellPhoneDB (via LIANA), CellPhoneDB v5, CellTalkDB, Cellinker (via LIANA), ConnectomeDB2025, Guide to Pharmacology (via LIANA), ICELLNET (via LIANA), ICELLNET v2, Kirouac 2010 (via LIANA), LIANA consensus, LRdb, NicheNet v1, NicheNet v2, OmniPath ligrecextra, Pavlicev 2017, Qiao 2014, Ramilowski 2015, connectomeDB2020, iTALK; CCL signalling; secreted signaling; KEGG: hsa04060; Signaling by Chemokines; ligand-receptor; Chemokine: CC; secreted ligand; literature supported; stimulation; cytokine; PMID 24218476, 22633458, 10699158, 8642344, 9276730, 10488147, 16339911, 12761559, 10854442, 9712872, 8609214, 8676064, 15207250, 25450766, 10733106, 12218106, 23597562, 9207005, 24702154, 10706854, 12149192, 9169459, 9005985, 16102831
- CCL24 (C-C motif chemokine 24): listed by Baccin 2019 (via LIANA), CellCall (via LIANA), CellChatDB (via LIANA), CellChatDB v2, CellPhoneDB (via LIANA), CellPhoneDB v5, CellTalkDB, Cellinker (via LIANA), ConnectomeDB2025, Guide to Pharmacology (via LIANA), ICELLNET (via LIANA), ICELLNET v2, Kirouac 2010 (via LIANA), LIANA consensus, LRdb, NicheNet v1, NicheNet v2, OmniPath ligrecextra, Pavlicev 2017, Qiao 2014, Ramilowski 2015, connectomeDB2020, iTALK; CCL signalling; secreted signaling; KEGG: hsa04060; Signaling by Chemokines; ligand-receptor; Chemokine: CC; secreted ligand; literature supported; stimulation; cytokine; PMID 24218476, 22633458, 10699158, 10488147, 15207250, 16339911, 12218106, 10733106, 16102831
- CCL5 (C-C motif chemokine 5): listed by Baccin 2019 (via LIANA), CellCall (via LIANA), CellChatDB (via LIANA), CellChatDB v2, CellPhoneDB (via LIANA), CellPhoneDB v5, CellTalkDB, Cellinker (via LIANA), ConnectomeDB2025, Guide to Pharmacology (via LIANA), HPMR (via LIANA), ICELLNET (via LIANA), ICELLNET v2, LIANA consensus, LRdb, NicheNet v1, NicheNet v2, OmniPath ligrecextra, Pavlicev 2017, Qiao 2014, Ramilowski 2015, connectomeDB2020, iTALK; CCL signalling; secreted signaling; KEGG: hsa04060; Signaling by Chemokines; ligand-receptor; Chemokine: CC; secreted ligand; literature supported; stimulation; cytokine; PMID 24218476, 22633458, 10699158, 8642344, 9289016, 10733106, 10734056, 7622448, 11449371
- CCL26 (C-C motif chemokine 26): listed by CellCall (via LIANA), CellChatDB (via LIANA), CellChatDB v2, CellPhoneDB (via LIANA), CellPhoneDB v5, CellTalkDB, Cellinker (via LIANA), ConnectomeDB2025, Guide to Pharmacology (via LIANA), ICELLNET (via LIANA), ICELLNET v2, Kirouac 2010 (via LIANA), LIANA consensus, LRdb, NicheNet v1, NicheNet v2, OmniPath ligrecextra, Pavlicev 2017, Qiao 2014, Ramilowski 2015, connectomeDB2020, iTALK; CCL signalling; secreted signaling; KEGG: hsa04060; Signaling by Chemokines; ligand-receptor; Chemokine: CC; secreted ligand; literature supported; stimulation; cytokine; PMID 24218476, 22633458, 10699158, 10488147, 15207250, 16339911, 16102831
- CCL7 (C-C motif chemokine 7): listed by Baccin 2019 (via LIANA), CellCall (via LIANA), CellChatDB (via LIANA), CellChatDB v2, CellPhoneDB (via LIANA), CellPhoneDB v5, CellTalkDB, Cellinker (via LIANA), ConnectomeDB2025, Guide to Pharmacology (via LIANA), ICELLNET (via LIANA), ICELLNET v2, LIANA consensus, LRdb, NicheNet v1, NicheNet v2, OmniPath ligrecextra, Pavlicev 2017, Qiao 2014, Ramilowski 2015, connectomeDB2020, iTALK; CCL signalling; secreted signaling; KEGG: hsa04060; Signaling by Chemokines; ligand-receptor; Chemokine: CC; secreted ligand; literature supported; stimulation; cytokine; PMID 24218476, 22633458, 10699158, 8642344, 8609214, 10733106, 9276730, 10488147, 16339911, 12149192, 10854442, 12761559, 9005985, 8676064, 9712872
- CCL28 (C-C motif chemokine 28): listed by Baccin 2019 (via LIANA), CellCall (via LIANA), CellChatDB (via LIANA), CellChatDB v2, CellPhoneDB (via LIANA), CellTalkDB, Cellinker (via LIANA), ConnectomeDB2025, Guide to Pharmacology (via LIANA), ICELLNET (via LIANA), ICELLNET v2, LIANA consensus, LRdb, NicheNet v1, NicheNet v2, OmniPath ligrecextra, Pavlicev 2017, Qiao 2014, Ramilowski 2015, connectomeDB2020, iTALK; CCL signalling; secreted signaling; KEGG: hsa04060; Chemokine: CC; secreted ligand; literature supported; stimulation; cytokine; PMID 22633458, 12964882, 10975800
- CCL13 (C-C motif chemokine 13): listed by CellCall (via LIANA), CellPhoneDB (via LIANA), CellPhoneDB v5, CellTalkDB, Cellinker (via LIANA), ConnectomeDB2025, Guide to Pharmacology (via LIANA), ICELLNET (via LIANA), ICELLNET v2, LIANA consensus, LRdb, NicheNet v1, NicheNet v2, OmniPath ligrecextra, Pavlicev 2017, Qiao 2014, Ramilowski 2015, connectomeDB2020, iTALK; Signaling by Chemokines; ligand-receptor; Chemokine: CC; secreted ligand; literature supported; stimulation; cytokine; PMID 24218476, 22633458, 10699158, 9005985, 9276730, 16339911, 12149192, 8609214, 10733106, 10488147, 8642344, 10854442, 12761559, 8676064, 9712872
- CCL15 (C-C motif chemokine 15): listed by CellCall (via LIANA), CellPhoneDB (via LIANA), CellPhoneDB v5, CellTalkDB, Cellinker (via LIANA), ConnectomeDB2025, Guide to Pharmacology (via LIANA), ICELLNET (via LIANA), ICELLNET v2, LIANA consensus, LRdb, NicheNet v1, NicheNet v2, OmniPath ligrecextra, Pavlicev 2017, Qiao 2014, Ramilowski 2015, connectomeDB2020, iTALK; Signaling by Chemokines; ligand-receptor; Chemokine: CC; secreted ligand; literature supported; stimulation; cytokine; PMID 9346309, 10699158, 9548457
- CCL8 (C-C motif chemokine 8): listed by Baccin 2019 (via LIANA), CellCall (via LIANA), CellPhoneDB (via LIANA), CellPhoneDB v5, CellTalkDB, Cellinker (via LIANA), ConnectomeDB2025, Guide to Pharmacology (via LIANA), ICELLNET v2, LIANA consensus, LRdb, NicheNet v1, NicheNet v2, OmniPath ligrecextra, Pavlicev 2017, Qiao 2014, Ramilowski 2015, connectomeDB2020, iTALK; Signaling by Chemokines; ligand-receptor; Chemokine: CC; secreted ligand; literature supported; stimulation; cytokine; PMID 24218476, 29281969, 10699158, 9005985, 12761559, 10488147, 16339911, 12149192, 8642344, 8676064, 8609214, 9712872, 9276730, 10854442
- CXCL10 (C-X-C motif chemokine 10): listed by Baccin 2019 (via LIANA), CellCall (via LIANA), CellTalkDB, Cellinker (via LIANA), ConnectomeDB2025, Guide to Pharmacology (via LIANA), ICELLNET (via LIANA), ICELLNET v2, LIANA consensus, LRdb, NicheNet v1, NicheNet v2, OmniPath ligrecextra, Qiao 2014, Ramilowski 2015, connectomeDB2020, iTALK; Chemokine: CXC; secreted ligand; literature supported; inhibition; cytokine; PMID 22633458, 11110785
- CXCL11 (C-X-C motif chemokine 11): listed by Baccin 2019 (via LIANA), CellCall (via LIANA), CellTalkDB, Cellinker (via LIANA), ConnectomeDB2025, Guide to Pharmacology (via LIANA), ICELLNET (via LIANA), ICELLNET v2, LIANA consensus, LRdb, NicheNet v1, NicheNet v2, OmniPath ligrecextra, Qiao 2014, Ramilowski 2015, connectomeDB2020, iTALK; Chemokine: CXC; secreted ligand; literature supported; inhibition; cytokine; PMID 22633458, 15178708, 11110785
- CXCL9 (C-X-C motif chemokine 9): listed by Baccin 2019 (via LIANA), CellCall (via LIANA), CellTalkDB, Cellinker (via LIANA), ConnectomeDB2025, Guide to Pharmacology (via LIANA), ICELLNET (via LIANA), ICELLNET v2, LIANA consensus, LRdb, NicheNet v1, NicheNet v2, OmniPath ligrecextra, Qiao 2014, Ramilowski 2015, connectomeDB2020, iTALK; Chemokine: CXC; secreted ligand; literature supported; inhibition; cytokine; PMID 22633458, 11110785
- CCL14 (C-C motif chemokine 14): listed by CellCall (via LIANA), CellPhoneDB (via LIANA), CellPhoneDB v5, CellTalkDB, Cellinker (via LIANA), ConnectomeDB2025, ICELLNET v2, LIANA consensus, LRdb, NicheNet v1, NicheNet v2, OmniPath ligrecextra, Qiao 2014, Ramilowski 2015, connectomeDB2020, iTALK; Signaling by Chemokines; ligand-receptor; Chemokine: CC; secreted ligand; literature supported; predicted; stimulation; cytokine; PMID 24218476, 22633458, 11085751, 9346309, 9548457
- CCL2 (C-C motif chemokine 2): listed by Baccin 2019 (via LIANA), CellCall (via LIANA), CellTalkDB, Cellinker (via LIANA), ConnectomeDB2025, Guide to Pharmacology (via LIANA), LIANA consensus, LRdb, NicheNet v1, NicheNet v2, OmniPath ligrecextra, Pavlicev 2017, Qiao 2014, Ramilowski 2015, connectomeDB2020, iTALK; secreted ligand; literature supported; stimulation; cytokine; PMID 8642344, 15207250
- CCL3 (C-C motif chemokine 3): listed by CellCall (via LIANA), CellPhoneDB (via LIANA), CellPhoneDB v5, CellTalkDB, Cellinker (via LIANA), ConnectomeDB2025, LIANA consensus, LRdb, NicheNet v1, NicheNet v2, OmniPath ligrecextra, Qiao 2014, Ramilowski 2015, connectomeDB2020, iTALK; Signaling by Chemokines; ligand-receptor; secreted ligand; inferred from the human pair; literature supported; predicted; stimulation; cytokine; PMID 24218476, 7594543, 7622448
- CCL3L1 (C-C motif chemokine 3-like 1): listed by Baccin 2019 (via LIANA), CellCall (via LIANA), CellPhoneDB (via LIANA), CellPhoneDB v5, Cellinker (via LIANA), ConnectomeDB2025, ICELLNET (via LIANA), ICELLNET v2, LIANA consensus, LRdb, Qiao 2014, Ramilowski 2015, connectomeDB2020, iTALK; Signaling by Chemokines; ligand-receptor; Chemokine: CC; secreted ligand; literature supported; cytokine; PMID 24218476, 22633458, 11449371
- CCL4 (C-C motif chemokine 4): listed by Baccin 2019 (via LIANA), CellCall (via LIANA), CellTalkDB, Cellinker (via LIANA), ConnectomeDB2025, LIANA consensus, LRdb, NicheNet v1, NicheNet v2, OmniPath ligrecextra, Qiao 2014, Ramilowski 2015, connectomeDB2020, iTALK; secreted ligand; literature supported; predicted; stimulation; cytokine; PMID 7622448
- CCL18 (C-C motif chemokine 18): listed by CellCall (via LIANA), CellTalkDB, Cellinker (via LIANA), ConnectomeDB2025, ICELLNET (via LIANA), ICELLNET v2, LIANA consensus, NicheNet v2, connectomeDB2020; Chemokine: CC; secreted ligand; PMID 22633458, 23999500, 23951310, 24218476
- CCL27 (C-C motif chemokine 27): listed by CellCall (via LIANA), CellChatDB (via LIANA), CellChatDB v2, LIANA consensus, NicheNet v1, OmniPath ligrecextra; CCL signalling; secreted signaling; KEGG: hsa04060; predicted; stimulation
- CCL3L3: listed by NicheNet v1, NicheNet v2, OmniPath ligrecextra, Qiao 2014; predicted; stimulation; PMID 11449371, 22633458, 7594543
- CCL4L1 (C-C motif chemokine 4-like): listed by ConnectomeDB2025, LIANA consensus, NicheNet v2, connectomeDB2020; secreted ligand; PMID 15240137
- (-)-Morphine: listed by MetaLinksDB; metabolite binding; score 439
- 2-Arachidonyl Glycerol ether: listed by MetaLinksDB; metabolite binding; score 205
- AGT (Angiotensinogen): listed by NicheNet v1; predicted
- ANXA1 (Annexin A1): listed by NicheNet v1; predicted
- APLN (Apelin): listed by NicheNet v1; predicted
- APP (Amyloid-beta precursor protein): listed by NicheNet v1; predicted
- Acetaldehyde: listed by MetaLinksDB; metabolite binding; score 322
- Acetylcholine: listed by MetaLinksDB; metabolite activation; score 921
- Adenosine: listed by MetaLinksDB; metabolite binding; score 921
- Alfentanil: listed by MetaLinksDB; metabolite binding; score 273
- Amitriptyline: listed by MetaLinksDB; metabolite binding; score 286
- Amoxapine: listed by MetaLinksDB; metabolite binding; score 214
- Amphetamine: listed by MetaLinksDB; metabolite binding; score 275
- Anandamide: listed by MetaLinksDB; metabolite binding; score 211
- C3 (Complement C3): listed by NicheNet v1; predicted
- C5 (Complement C5): listed by NicheNet v1; predicted
- CCL1 (C-C motif chemokine 1): listed by NicheNet v2
- CCL11 (Eotaxin): listed by Kirouac 2010
- CCL19 (C-C motif chemokine 19): listed by NicheNet v1; predicted
- CCL20 (C-C motif chemokine 20): listed by NicheNet v1; predicted
- CCL21 (C-C motif chemokine 21): listed by NicheNet v1; predicted
- CCL24 (MPIF-2 / Eotaxin-2 / Ck-beta-6): listed by Kirouac 2010
- CCL25 (C-C motif chemokine 25): listed by NicheNet v1; predicted
- CCL26 (MIP-4alpha / Eotaxin-3): listed by Kirouac 2010
- CORT (Cortistatin): listed by NicheNet v1; predicted
- CXCL12 (Stromal cell-derived factor 1): listed by NicheNet v1; predicted
- CXCL13 (C-X-C motif chemokine 13): listed by NicheNet v1; predicted
- CXCL16 (C-X-C motif chemokine 16): listed by NicheNet v1; predicted
- CXCL2 (C-X-C motif chemokine 2): listed by NicheNet v1; predicted
- CXCL3 (C-X-C motif chemokine 3): listed by NicheNet v1; predicted
- CXCL5 (C-X-C motif chemokine 5): listed by NicheNet v1; predicted
- CXCL6 (C-X-C motif chemokine 6): listed by NicheNet v1; predicted
- Carvedilol: listed by MetaLinksDB; metabolite binding; score 274
- Chlorpromazine: listed by MetaLinksDB; metabolite binding; score 267
- Ciprofloxacin: listed by MetaLinksDB; metabolite binding; score 282
- Clenbuterol: listed by MetaLinksDB; metabolite binding; score 276
- Cyclohexylamine: listed by MetaLinksDB; metabolite binding; score 307
- D-Mannose: listed by MetaLinksDB; metabolite binding; score 322
- Desipramine: listed by MetaLinksDB; metabolite binding; score 280
- Dopamine: listed by MetaLinksDB; metabolite binding; score 925
- GAL (Galanin peptides): listed by NicheNet v1; predicted
- Glycine: listed by MetaLinksDB; metabolite binding; score 283
- Guanosine diphosphate: listed by MetaLinksDB; metabolite binding; score 900
- HEBP1 (Heme-binding protein 1): listed by NicheNet v1; predicted
- Histamine: listed by MetaLinksDB; metabolite binding; score 952; metabolite activation
- INSL5 (Insulin-like peptide INSL5): listed by NicheNet v1; predicted
- KNG1 (Kininogen-1): listed by NicheNet v1; predicted
- MG(0:0/20:4(5Z,8Z,11Z,14Z)/0:0): listed by MetaLinksDB; metabolite binding; score 910
- NMS (Neuromedin-S): listed by NicheNet v1; predicted
- NMU (Neuromedin-U): listed by NicheNet v1; predicted
- NPB (Neuropeptide B): listed by NicheNet v1; predicted
- NPW (Neuropeptide W): listed by NicheNet v1; predicted
- NPY (Pro-neuropeptide Y): listed by NicheNet v1; predicted
- Norepinephrine: listed by MetaLinksDB; metabolite binding; score 922
- Nortriptyline: listed by MetaLinksDB; metabolite binding; score 286
- Oxymetazoline: listed by MetaLinksDB; metabolite binding; score 270
- PA(16:0/16:0): listed by MetaLinksDB; metabolite binding; score 322
- PDYN (Proenkephalin-B): listed by NicheNet v1; predicted
- PE(16:0/16:0): listed by MetaLinksDB; metabolite binding; score 322
- PENK (Proenkephalin-A): listed by NicheNet v1; predicted
- PF4 (Platelet factor 4): listed by NicheNet v1; predicted
- PMCH (Pro-MCH): listed by NicheNet v1; predicted
- PNOC (Prepronociceptin): listed by NicheNet v1; predicted
- POMC (Pro-opiomelanocortin): listed by NicheNet v1; predicted
- PPBP (Platelet basic protein): listed by NicheNet v1; predicted
- PPY (Pancreatic polypeptide prohormone): listed by NicheNet v1; predicted
- PYY (Peptide YY): listed by NicheNet v1; predicted
- Palmitic acid: listed by MetaLinksDB; metabolite binding; score 467; metabolite activation
- Polyoxyethylene 40 monostearate: listed by MetaLinksDB; metabolite binding; score 287
- Prazosin: listed by MetaLinksDB; metabolite binding; score 366
- Prostaglandin E1: listed by MetaLinksDB; metabolite binding; score 271
- Prostaglandin E2: listed by MetaLinksDB; metabolite binding; score 928
- RLN3 (Relaxin-3): listed by NicheNet v1; predicted
- Retinal: listed by MetaLinksDB; metabolite binding; score 322
- SAA1 (Serum amyloid A-1 protein): listed by NicheNet v1; predicted
- SST (Somatostatin): listed by NicheNet v1; predicted
- Serotonin: listed by MetaLinksDB; metabolite binding; score 928
- Tamsulosin: listed by MetaLinksDB; metabolite binding; score 325
- Thioproperazine: listed by MetaLinksDB; metabolite binding; score 275
- Thymidine: listed by MetaLinksDB; metabolite binding; score 205
- Trazodone: listed by MetaLinksDB; metabolite binding; score 209
- Trehalose: listed by MetaLinksDB; metabolite binding; score 322
- Valsartan: listed by MetaLinksDB; metabolite binding; score 417; metabolite activation
- beta-Ionone: listed by MetaLinksDB; metabolite binding; score 322